Drug: Quinagolide hydrochloride (BAN)
KEGG drug D08457
Also called: Norprolac (TN)

## Properties
* Formula: C20H33N3O3S. HCl
* Exact mass: 431.2009
* Mol weight: 432.02

## Efficacy
* Antihyperprolactinemia, Dopamine D2 receptor agonist

## Targets
* DRD2

## Pathways of the targets
* Neuroactive ligand-receptor interaction (hsa04080)
* Dopaminergic synapse (hsa04728)

## Class
* Neuropsychiatric agent
* DG01472  Dopamine agonist
* DG01468  Dopamine D2-receptor agonist
* DG01964  Ergot alkaloid

## Classification
* Anatomical Therapeutic Chemical (ATC) classification > G GENITO URINARY SYSTEM AND SEX HORMONES > G02 OTHER GYNECOLOGICALS > G02C OTHER GYNECOLOGICALS > G02CB Prolactine inhibitors > G02CB04 Quinagolide
* Drug groups > Neuropsychiatric agent > DG01472  Dopamine agonist > DG01468  Dopamine D2-receptor agonist > DG00454  Quinagolide
* Drug groups > Neuropsychiatric agent > DG01964  Ergot alkaloid > DG00454  Quinagolide
* Target-based classification of drugs > G Protein-coupled receptors > Rhodopsin family > Dopamine > DRD2

## Comment
* Prolactin inhibitor
* ATC code: G02CB04
* Chemical structure group: DG00454

## Cross-references
* CAS: 94424-50-7
* PubChem: 96025143
* LigandBox: D08457
